MNXR200351: reaction in the MetaNetX namespace

Reaction: diphosphate + an adenylated L-amino acid = an L-alpha-amino acid + ATP
Not balanced or not checked.
Compounds:
- diphosphate (MNXM11; chebi:33019), HO7P2, charge -3, SMILES [H]OP(=O)([O-])OP(=O)([O-])[O-]
- an adenylated L-amino acid (MNXM1562943; metacycM:L-Amino-Acid-Adenylates), C12H16N6O8P*, charge 0, SMILES [*][C@H]([NH3+])C(=O)OP(=O)([O-])OC[C@H]1O[C@@H](N2C=NC3=C(N)N=CN=C32)[C@H](O)[C@@H]1O
- an L-alpha-amino acid (MNXM381; chebi:59869), C2H4NO2*, charge 0, SMILES [*][C@H]([NH3+])C(=O)[O-]
- ATP (MNXM3; chebi:30616), C10H12N5O13P3, charge -4, SMILES NC1=NC=NC2=C1N=CN2[C@@H]1O[C@H](COP(=O)([O-])OP(=O)([O-])OP(=O)([O-])[O-])[C@@H](O)[C@H]1O

The same reaction in each source database:
- MetaCyc RXN-23880: an L-amino acid + ATP + H+ => an adenylated L-amino acid + diphosphate
